Candidate Homo sapiens genes, from OCR of the figure and alias matching: SST, GHRH, GHRHR, IGF2R, GHR, IGFALS, IGF1, IGF2, IGF1R

Caption: IGF signaling pathway. Genes included in this analysis were SST, SSTR1-5, GHRH, GHRHR, GHR, IGF1, IGF1R, IGFBP1-6, IGF2-AS, IGF2R, IGFALS, INSR, IRS1, IRS2 (shown in ) and POU1F1, GNRH1, and GNRHR (not shown); the insulin receptor is encoded by a single gene, INSR, from which alternate splicing during transcription results in either IRA or IRB isoforms; the insulin gene (INS) was not genotyped, and genes in PI3k/Akt/mTOR and Ras-MAPK pathway were not included in this analysis.
Paper: Insulin-like Growth Factor Pathway Genetic Polymorphisms, Circulating IGF1 and IGFBP3, and Prostate Cancer Survival. Yin Cao, et al. J Natl Cancer Inst. 2014 May;106(5):dju218. PMC4111284, F1
Pathway figure: IGF signaling pathway
